Lysosome to ER cholesterol transport via STARD9 (Human)
Organism: Homo sapiens
Type: Gene Ontology causal activity model
Gene products: NPC1, STARD9

Activities:
1. cholesterol transfer activity, enabled by NPC1 [PMID 18772377]
   input: cholesterol (located in lysosomal membrane) [PMID 18772377]
   occurs in: lysosomal membrane [PMID 36861884]
   part of: lysosome to ER cholesterol transport [PMID 36861884]
   is causally upstream of, positive effect (+) step 2 (STARD9 plus-end-directed microtubule motor activity) [PMID 18772377]

2. plus-end-directed microtubule motor activity, enabled by STARD9 [PMID 36861884]
   occurs in: lysosomal membrane [PMID 36861884]
   part of: membrane tubulation (part of lysosome to ER cholesterol transport (part of lysosome localization)) [PMID 36861884]